A compound

[Properties]
  Formula: C22H31NO3
  Exact mass: 357.2304
  Mol weight: 357.49

[Classification]
  Phytochemical compounds > Alkaloids > Alkaloids derived by amination reactions > Terpenoid alkaloids

The compound described above: Songorine
KEGG compound C08707
Also called: Zongorine; Napellonine

[Cross-references]
  CAS: 509-24-0
  PubChem: 10900
  ChEBI: 9196
  KNApSAcK: C00001663 C00024934
  J-GLOBAL: J13.564J
